benvitimod, Not named biosynthetic gene cluster from Photorhabdus laumondii subsp. laumondii TTO1 (MIBiG BGC0001180)

Organism: Photorhabdus laumondii subsp. laumondii TTO1 (NCBI taxon 243265)
Biosynthetic class: other
Locus: BX470251.1, positions 2244049-2249545. Evidence linking the locus to the compound: Knock-out studies
Annotation: completeness complete, quality questionable, entry retired (Entry spread over multiple genomic loci).

Compounds
- benvitimod: C17H18O2, 254.1307 Da; SMILES CC(C)C1=C(O)C=C(\C=C\C2=CC=CC=C2)C=C1O; database ids npatlas:NPA019552
- Not named: C15H24O2, 236.1776 Da; SMILES CC(C)CCCC1=CC(O)=C(C(C)C)C(O)=C1; database ids npatlas:NPA02460

Annotated genes
- bkdA (plu1883). role: scaffold biosynthesis (shown by knock-out)
- bkdB (plu1884). role: scaffold biosynthesis (shown by knock-out)
- bkdC (plu1885). role: scaffold biosynthesis (shown by knock-out)
- stlA (plu2234): long-chain-fatty-acid--CoA ligase (long-chain acyl-CoA synthetase). role: scaffold biosynthesis (shown by knock-out)
- stlC (plu2163). unnamed protein product; Hypothetical transmembrane protein
- stlD (plu2164). unnamed protein product; Similar to 3-oxoacyl-[acyl-carrier-protein] synthase
- stlE (plu2165). unnamed protein product; Similar to acyl carrier protein (ACP)

References: PMID 25346446, PMID 18236486